EC 3.4.21.3: metridin

Reaction catalysed:
- Preferential cleavage: Tyr-|-Xaa, Phe-|-Xaa, Leu-|-Xaa. Little action on Trp-|-Xaa
Other names: Metridium proteinase A; sea anemone protease A
Comments:
- Digestive enzyme from the sea anemone Metridium senile.
Class: Hydrolases (EC 3.-.-.-) > Acting on peptide bonds (peptidases) (EC 3.4.-.-) > Serine endopeptidases (EC 3.4.21.-)
